# anhydromevalonate phosphate decarboxylase
EC 4.1.1.126
Class: Lyases > Carbon-carbon lyases > Carboxy-lyases
Systematic name: (2E)-3-methyl-5-phosphooxypent-2-enoate carboxy-lyase

## Reaction
  (2E)-3-methyl-5-phosphooxypent-2-enoate = 3-methylbut-3-en-1-yl phosphate + CO2

## Reactions in KEGG
  trans-Anhydromevalonate 5-phosphate <=> Isopentenyl phosphate + CO2 (R12895)

## Substrates
  (2E)-3-methyl-5-phosphooxypent-2-enoate

## Products
  3-methylbut-3-en-1-yl phosphate; CO2

## Pathways
  Terpenoid backbone biosynthesis (map00900)
  Metabolic pathways (map01100)
  Biosynthesis of secondary metabolites (map01110)

## Comment
  The enzyme catalyses a step in the archaeal prenyl diphosphate biosynthesis pathway. It requires a prenylated flavin cofactor that is produced by EC 2.5.1.129, flavin prenyltransferase.

## Orthologs
  anhydromevalonate phosphate decarboxylase (K25518)

## History
  EC 4.1.1.126 created 2023

## References
  Hayakawa H et al. Modified mevalonate pathway of the archaeon Aeropyrum pernix proceeds via trans-anhydromevalonate 5-phosphate. Proc Natl Acad Sci U S A 115:10034-10039 (2018) PMID:30224495
  Yoshida R et al. Reconstruction of the "Archaeal" Mevalonate Pathway from the Methanogenic Archaeon Methanosarcina mazei in Escherichia coli Cells. Appl Environ Microbiol 86:e02889-19 (2020) PMID:31924615
